CALCRL-CNIH4 complex
Homo sapiens, CORUM

CNIH4 interacts with newly synthesized G protein-coupled receptors (GPCR) and controls their export from the endoplasmic reticulum (PMID: 24405750).

Functions: intracellular protein transport; G protein-coupled receptor signaling pathway
Cell line: HEK293 cells
Purification: bioluminescence resonance energy transfer
Reference: PMID 24405750

Subunits (2):
- CALCRL (calcitonin receptor like receptor): Calcitonin gene-related peptide type 1 receptor
- CNIH4 (cornichon family member 4): Protein cornichon homolog 4
